C1b-C1c:*-N1a:C1b+C1c-C1b+C1b; C1c-C1b:N1a-*:C1b+C6a-C1c+C6a; N1a-N1a:C1c+*-*+C1c:*-*
KEGG reaction class RC00303 (atom-type changes at the reaction centre, the different atoms and the matched atoms)

Substrate-product pairs
L-Glutamate / 3-Aminopentanedioate
L-Lysine / (3S)-3,6-Diaminohexanoate

Reactions
L-Lysine <=> (3S)-3,6-Diaminohexanoate (R00461)
L-Glutamate <=> 3-Aminopentanedioate (R10153)

Pathways
Lysine degradation (rn00310)
Metabolic pathways (rn01100)

Orthologs
lysine 2,3-aminomutase [EC:5.4.3.2] (K01843)
